A biochemical reaction

[Equation]
Polyvinyl alcohol + Oxygen <=> Oxidized polyvinyl alcohol + Hydrogen peroxide

[Compounds]
* Oxygen (C00007, O2)
* Hydrogen peroxide (C00027, H2O2)
* Polyvinyl alcohol (C00980, (C2H4O)n)
* Oxidized polyvinyl alcohol (C01166)

[Substrate-product pairs]
* Oxygen / Hydrogen peroxide (RC02755)

This reaction is polyvinyl-alcohol:oxygen oxidoreductase.
KEGG reaction R03135

[Enzymes]
* polyvinyl-alcohol oxidase (EC 1.1.3.30)

[Cross-references]
* RHEA: 21691
